Organism: Homo sapiens

Regulation collected from pathway and interaction resources:
1. EGFR (Epidermal growth factor receptor) acts on [this gene product] [CellCall, CellPhoneDB, HINT, HPRD, IntAct, Lit-BM-17, PhosphoPoint, SPIKE; PMID 12297049, 24658140, 25402006, 34846302, 28988771, 31980649, 10775655, 8663070, 12648464, 17145710]
2. ADAM17 (Disintegrin and metalloproteinase domain-containing protein 17) activates [this gene product] [HPRD, SIGNOR; PMID 11823465, 26284334]
3. ERBB2 (Receptor tyrosine-protein kinase erbB-2) acts on [this gene product] [CellCall, HPRD, PhosphoPoint; PMID 10918572]
4. ERBB4 (Receptor tyrosine-protein kinase erbB-4) acts on [this gene product] [CellCall, HPRD, PhosphoPoint; PMID 10918572]
5. HNF4A (Hepatocyte nuclear factor 4-alpha) acts on [this gene product] [SPIKE; PMID 18163890]
6. SRC (Proto-oncogene tyrosine-protein kinase Src) activates [this gene product] [SIGNOR; PMID 17251915]
7. TP53 (Cellular tumor antigen p53) activates [this gene product] [SPIKE, Wang; PMID 18431400]
8. Signalling regulators without a cited paper, each inhibits [this gene product]: EGF [Wang]
9. Signalling regulators without a cited paper, each activates [this gene product]: EPAS1, FOXM1, HIF1A, IFNG, ONECUT1 [Wang]
10. ESR1 (Estrogen receptor) induces transcription of [this gene product] [DoRothEA-A, ExTRI, HTRI, HTRIdb, KEGG, PAZAR, RegNetwork, SIGNOR, TRED, TRRUST, DoRothEA confidence A; PMID 10828826, 11145955, 11517191, 18414489, 22488924, 8360257, 9667651]
11. SP1 (Transcription factor Sp1) induces transcription of [this gene product] [DoRothEA-A, ExTRI, HTRI, HTRIdb, TFactS, TRRUST, DoRothEA confidence A; PMID 10828826, 1501890, 15533438, 7936640]
12. ESR2 (Estrogen receptor beta) induces transcription of [this gene product] [ExTRI, KEGG, SIGNOR, TRRUST, DoRothEA confidence A; PMID 11517191, 14630090, 22488924]
13. TP53 (Cellular tumor antigen p53) induces transcription of [this gene product] [DoRothEA-reviews, ExTRI, PAZAR, ReMap, RegNetwork, TFactS, TRED, DoRothEA confidence A; PMID 11668476, 7651386]
14. AR (Androgen receptor) induces transcription of [this gene product] [TRRUST, DoRothEA confidence D; PMID 11556855]
15. BCL11B (B-cell lymphoma/leukemia 11B) represses transcription of [this gene product] [Pavlidis2021; PMID 23015591]
16. ONECUT1 (Hepatocyte nuclear factor 6) induces transcription of [this gene product] [NTNU.Curated; PMID 16618419]
17. TEAD1 (Transcriptional enhancer factor TEF-1) induces transcription of [this gene product] [ExTRI, NTNU.Curated; PMID 10076050]
18. Transcription factors without a cited paper, each induces transcription of [this gene product]: ARNT [KEGG-MEDICUS]
19. Transcription factors without a cited paper, each regulates transcription of [this gene product]: HNF4A [PAZAR, TFe, DoRothEA confidence A]
20. hsa-miR-152-3p targets the mRNA of [this gene product] [miRTarBase; PMID 23460133]
21. hsa-miR-340-5p targets the mRNA of [this gene product] [miRTarBase; PMID 33661995]
22. hsa-miR-368;hsa-miR-376c targets the mRNA of [this gene product] [miRTarBase; PMID 23631646]
23. Binding partners, no direction known: EPAS1 [KEGG]; GORASP1 [HPRD, Lit-BM-17; PMID 11739402]; GORASP2 [HPRD, Lit-BM-17; PMID 11101516, 11739402]; HLF [KEGG]; MAGI2 [DOMINO, HPRD, SPIKE; PMID 15652357]; MAGI3 [DOMINO, HPRD, SPIKE; PMID 15652357]; SNTA1 [HINT, HPRD, InnateDB; PMID 10230395, 15123239]; [this gene product] [HINT, HPRD; PMID 27543934, 12297049, 16107719]

Intercellular roles and location: cell surface, cell surface ligand, extracellular, intracellular, ligand, plasma membrane, plasma membrane transmembrane, receptor, secreted, transmembrane, transmembrane predicted
SIGNOR pathways: GPCR_HCC; Hepatocellular Tumor; Non-small-cell lung cancer (NSCLC); Pancreatic ductal adenocarcinoma (PDA)
SignaLink pathways: Receptor tyrosine kinase

Target: TGFA
Identifier: P01135
Protein name: Protransforming growth factor alpha